L-arginine biosynthesis in Schizosaccharomyces japonicus (strain yFS275 / FY16936) (Fission yeast)

Class: Amino-acid biosynthesis

Sub-pathway: L-ornithine and N-acetyl-L-glutamate from L-glutamate and N(2)-acetyl-L-ornithine (cyclic)
Step 1 of 1: Arginine biosynthesis bifunctional protein ArgJ, mitochondrial, gene SJAG_01592, UniProt B6JYD2, EC 2.3.1.35, 2.3.1.1
  N(2)-acetyl-L-ornithine + L-glutamate = N-acetyl-L-glutamate + L-ornithine [RHEA:15349]
  L-glutamate + acetyl-CoA = N-acetyl-L-glutamate + CoA + H(+) [RHEA:24292]
  Location: Mitochondrion matrix
  Evidence for the pathway: by sequence model

Sub-pathway: N(2)-acetyl-L-ornithine from L-glutamate
Step 1 of 4: Arginine biosynthesis bifunctional protein ArgJ, mitochondrial, gene SJAG_01592, UniProt B6JYD2, EC 2.3.1.35, 2.3.1.1
  N(2)-acetyl-L-ornithine + L-glutamate = N-acetyl-L-glutamate + L-ornithine [RHEA:15349]
  L-glutamate + acetyl-CoA = N-acetyl-L-glutamate + CoA + H(+) [RHEA:24292]
  Location: Mitochondrion matrix
  Function: Catalyzes two activities which are involved in the cyclic version of arginine biosynthesis: the synthesis of acetylglutamate from glutamate and acetyl-CoA, and of ornithine by transacetylation between acetylornithine and glutamate.
  Evidence for the pathway: by sequence model
Step 1 of 4: Amino-acid acetyltransferase, mitochondrial, gene arg2, UniProt B6JWC1, EC 2.3.1.1
  L-glutamate + acetyl-CoA = N-acetyl-L-glutamate + CoA + H(+) [RHEA:24292]
  Location: Mitochondrion
  Function: N-acetylglutamate synthase involved in arginine biosynthesis.
